Pathway figure: Outline of the Flavonoid Metabolism in Arabidopsis.Flavonoids are secondary metabolites derived from products of the phenylpropanoid biosynthetic pathway and the Krebs cycle
Paper: The TT8 Gene Encodes a Basic Helix-Loop-Helix Domain Protein Required for Expression of DFR and BAN Genes in Arabidopsis Siliques. Nathalie Nesi, et al. Plant Cell. 2000 Oct;12(10):1863-1878. PMC149125, F1
Possible Homo sapiens genes, matched automatically to the figure's text: LYST, PTPRF

Caption: Outline of the Flavonoid Metabolism in Arabidopsis.Flavonoids are secondary metabolites derived from products of the phenylpropanoid biosynthetic pathway and the Krebs cycle. The final compounds include flavonols (colorless pigments), anthocyanins (pink and red pigments), and condensed tannins (brown pigments). The characterized enzymes are shown in boldface. The various mutants identified are noted adjacent to the step they affect, with putative regulatory loci given in parentheses. ban, banyuls; CHI, chalcone isomerase; CHS, chalcone synthase; C4H, cinnamate 4-hydroxylase; 4CL, 4-coumarate:CoA ligase; DFR, dihydroflavanol 4-reductase; F3H, flavanone 3-hydroxylase; F3′H, flavonoid 3′-hydroxylase; FLS, flavonol synthase; icx1, increased chalcone synthase expression1; LAR, leucoanthocyanidin reductase; LDOX, leucoanthocyanidin dioxygenase; PAL, phenylalanine ammonia-lyase; tt, transparent testa; ttg, transparent testa glabra.
